Reaction: (3R)-hydroxytriacontanoyl-CoA + NADP(+) = 3-oxo-triacontanoyl-CoA + H(+) + NADPH
Mass and charge balanced.
Compounds:
- (3R)-hydroxytriacontanoyl-CoA (MNXM146013; chebi:76384), C51H90N7O18P3S, charge -4, SMILES CCCCCCCCCCCCCCCCCCCCCCCCCCC[C@@H](O)CC(=O)SCCNC(=O)CCNC(=O)[C@H](O)C(C)(C)COP(=O)([O-])OP(=O)([O-])OC[C@H]1O[C@@H](N2C=NC3=C2N=CN=C3N)[C@H](O)[C@@H]1OP(=O)([O-])[O-]
- NADP(+) (MNXM5; chebi:58349), C21H25N7O17P3, charge -3, SMILES NC(=O)C1=CC=C[N+]([C@@H]2O[C@H](COP(=O)([O-])OP(=O)([O-])OC[C@H]3O[C@@H](N4C=NC5=C4N=CN=C5N)[C@H](OP(=O)([O-])[O-])[C@@H]3O)[C@@H](O)[C@H]2O)=C1
- 3-oxo-triacontanoyl-CoA (MNXM146104; chebi:74228), C51H88N7O18P3S, charge -4, SMILES CCCCCCCCCCCCCCCCCCCCCCCCCCCC(=O)CC(=O)SCCNC(=O)CCNC(=O)[C@H](O)C(C)(C)COP(=O)([O-])OP(=O)([O-])OC[C@H]1O[C@@H](N2C=NC3=C2N=CN=C3N)[C@H](O)[C@@H]1OP(=O)([O-])[O-]
- H(+) (MNXM1; mnx:PROTON), H, charge 1, SMILES [H+]
- NADPH (MNXM738702; chebi:57783), C21H26N7O17P3, charge -4, SMILES NC(=O)C1=CN([C@@H]2O[C@H](COP(=O)([O-])OP(=O)([O-])OC[C@H]3O[C@@H](N4C=NC5=C4N=CN=C5N)[C@H](OP(=O)([O-])[O-])[C@@H]3O)[C@@H](O)[C@H]2O)C=CC1

The same reaction in each source database:
- MetaCyc: (3R)-3-hydroxytriacontanoyl-CoA + NADP+ <= 3-oxotriacontanoyl-CoA + NADPH + H+
- Rhea: 3-oxo-triacontanoyl-CoA + NADPH + H(+) = (3R)-hydroxytriacontanoyl-CoA + NADP(+)

Names: very-long-chain 3-oxoacyl-CoA reductase
EC numbers: 1.1.1.330 (very-long-chain 3-oxoacyl-CoA reductase)
Source identifiers: MetaCyc RXN-20337, Rhea 39231
MetaNetX MNXR167590
